Curated chemical-gene interactions, Comparative Toxicogenomics Database
Organism: Homo sapiens

Interactions in context:
- CYP3A4 protein results in increased oxidation of the compound (PMID 19299527)
- Glutathione affects the reaction [CYP3A4 protein results in increased oxidation of the compound] (PMID 18206979)

Compound: 7-benzyloxyquinoline (MeSH C065956)
